Lymphogranuloma venereum
KEGG disease H00348
Category: Bacterial infectious disease

Chlamydia trachomatis is a gram-negative, obligate intracellular bacterium that causes the most common sexually transmissible diseases in the world. Serovars L1, L2, L2a and L3 of C. trachomatis are the agents of lymphogranuloma venereum, a disease found in isolated groups of men who have sex with men (MSM) across Western Europe, North America, and Australia.

## Drugs
* Tetracycline hydrochloride
* Doxycycline
* Doxycycline hyclate
* Doxycycline calcium
* Minocycline hydrochloride
* Demeclocycline hydrochloride

## Classification
* Human diseases in ICD-11 classification > 01 Certain infectious or parasitic diseases > Predominantly sexually transmitted infections > Sexually transmissible infections due to chlamydia > 1A80  Chlamydial lymphogranuloma
* Genome-based classification of infectious diseases > Bacterial infections > Infections caused by chlamydia

## Cross-references
* ICD-11: 1A80
* MeSH: D008219
* MedlinePlus: 000634

## References
* Rohde G et al. Chlamydial zoonoses. Dtsch Arztebl Int 107:174-80 (2010) doi:10.3238/arztebl.2010.0174
* Bebear C and de Barbeyrac B. Genital Chlamydia trachomatis infections. Clin Microbiol Infect 15:4-10 (2009) doi:10.1111/j.1469-0691.2008.02647.x
* Black CM. Current methods of laboratory diagnosis of Chlamydia trachomatis infections. Clin Microbiol Rev 10:160-84 (1997) PMID:8993862
